Glycolysis / Gluconeogenesis in Cereibacter sphaeroides
Subsystem of Imam2011_RhodobacterSphaeroides_MetabolicNetwork (BioModels MODEL1106220000), a genome-scale metabolic model of Cereibacter sphaeroides. It holds 17 reactions and 28 genes.

1. aldehyde dehydrogenase
   D-Glyceraldehyde + NAD + H2O <-> D-Glycerate + NADH + 2 H  (cytosol)
   Genes: RSP_4003 or RSP_3740 or RSP_2372 or RSP_1507 or RSP_1292

2. aldehyde dehydrogenase
   4-Aminobutyraldehyde + NAD + H2O <-> 4-Aminobutanoate + NADH + 2 H  (cytosol)
   Genes: RSP_4003 or RSP_3740 or RSP_2372 or RSP_1507 or RSP_1292

3. phosphoglucomutase
   D-Glucose1-phosphate <-> D-Glucose6-phosphate  (cytosol)
   Genes: RSP_2883

4. glucokinase
   ATP + D-Glucose <-> ADP + D-Glucose6-phosphate + H  (cytosol)
   Genes: RSP_2875

5. glucose-6-phosphate isomerase
   D-Glucose6-phosphate <-> D-Fructose6-phosphate  (cytosol)
   Genes: RSP_2736

6. 6-phosphofructokinase
   ATP + D-Fructose6-phosphate -> ADP + D-Fructose1,6-bisphosphate + H  (cytosol)
   Genes: RSP_2334

7. glyceraldehyde-3-phosphate dehydrogenase
   D-Glyceraldehyde3-phosphate + Orthophosphate + NAD <-> 3-Phospho-D-glyceroylphosphate + NADH + H  (cytosol)
   Genes: RSP_2959 or RSP_4211 or RSP_3269

8. phosphoglycerate kinase
   ATP + 3-Phospho-D-glycerate <-> ADP + 3-Phospho-D-glyceroylphosphate  (cytosol)
   Genes: RSP_4044

9. phosphoglyceromutase
   2-Phospho-D-glycerate <-> 3-Phospho-D-glycerate  (cytosol)
   Genes: RSP_0934

10. phosphopyruvate hydratase
   2-Phospho-D-glycerate <-> Phosphoenolpyruvate + H2O  (cytosol)
   Genes: RSP_2491

11. pyruvate kinase
   ADP + Phosphoenolpyruvate + H -> ATP + Pyruvate  (cytosol)
   Genes: RSP_1766 or RSP_1848

12. pyruvate dehydrogenase
   CoA + NAD + Pyruvate -> Acetyl-CoA + CO2 + NADH  (cytosol)
   Genes: (RSP_4047 and RSP_4049 and RSP_4050 and RSP_2968) or (RSP_4047 and RSP_4049 and RSP_4050 and RSP_0962) or (RSP_3974 and RSP_4050 and RSP_2968)

13. pyruvate kinase
   GDP + Phosphoenolpyruvate + H -> GTP + Pyruvate  (cytosol)
   Genes: RSP_1766 or RSP_1848

14. pyruvate kinase
   dADP + Phosphoenolpyruvate + H -> dATP + Pyruvate  (cytosol)
   Genes: RSP_1766 or RSP_1848

15. pyruvate kinase
   dGDP + Phosphoenolpyruvate + H -> dGTP + Pyruvate  (cytosol)
   Genes: RSP_1766 or RSP_1848

16. alcohol dehydrogenase class III
   Ethanol + NAD <-> Acetaldehyde + NADH + H  (cytosol)
   Genes: RSP_1824 or RSP_2576 or RSP_2799 or RSP_3537

17. aldehyde dehydrogenase
   Acetaldehyde + NAD + H2O <-> Acetate + NADH + 2 H  (cytosol)
   Genes: RSP_4003 or RSP_3740 or RSP_2372 or RSP_1507 or RSP_1292 or RSP_3656